Effects of Akt activation status on matrix metalloproteinase 1 (MMP1) gene expression
Akt inhibition up-regulates MMP1 through a CCN2-dependent pathway in human dermal fibroblasts. Andreea M. Bujor, et al. Exp Dermatol. ;19(4):10.1111/j.1600-0625.2010.01065.x. PMC3826663, Figure 5

The effects of Akt activation status on matrix metalloproteinase 1 (MMP1) gene expression. In the presence of pharmacological inhibitors, signalling through Akt is blocked resulting in an increase in CCN2 protein levels, which in turn activates ERK1/2/Ets1 signalling leading to transcriptional activation of the MMP1 promoter. Conversely, activated Akt downstream of TGFβ or other stimuli may be a negative regulator of MMP1 gene expression via additional unknown mechanisms.

Automatic matches of the figure's words to Homo sapiens gene names (unchecked): ETS2, MAPK3, AKT2, AKT1, ETS1, MAPK1, TGFB2, AKT3, TGFB3, MMP1, TGFB1
